SEC31B
Organism: Homo sapiens
Identifier: Q9NQW1
Protein name: Protein transport protein Sec31B

Regulation collected from pathway and interaction resources:
- CUL3+RBX1+SKP1 complex activates SEC31B [SIGNOR; PMID 22358839]
- KLHL12 (Kelch-like protein 12) activates SEC31B [SIGNOR; PMID 22358839]
- FOXP3 (Forkhead box protein P3) regulates transcription of SEC31B [HTRIdb; PMID 20554955]

Intercellular roles and location: intracellular